Curated chemical-gene interactions, Comparative Toxicogenomics Database (part 14 of 14)
Organism: Homo sapiens

- [[Gasoline co-treated with 1-Butanol] results in increased abundance of [Particulate Matter co-treated with the compound]] which results in increased expression of TSEN54 mRNA (PMID 29432896)
- [[Gasoline co-treated with isobutyl alcohol] results in increased abundance of [Particulate Matter co-treated with the compound]] which results in decreased expression of TSPAN9 mRNA (PMID 29432896)
- [[Gasoline co-treated with 1-Butanol] results in increased abundance of [Particulate Matter co-treated with the compound]] which results in increased expression of TSPO mRNA (PMID 29432896)
- [[Gasoline co-treated with Ethanol] results in increased abundance of [Particulate Matter co-treated with the compound]] which results in increased expression of TSPO mRNA (PMID 29432896)
- [[Gasoline co-treated with isobutyl alcohol] results in increased abundance of [Particulate Matter co-treated with the compound]] which results in increased expression of TSPO mRNA (PMID 29432896)
- [Gasoline results in increased abundance of [Particulate Matter co-treated with the compound]] which results in increased expression of TSPO mRNA (PMID 29432896)
- [[Gasoline co-treated with 1-Butanol] results in increased abundance of [Particulate Matter co-treated with the compound]] which results in increased expression of TTLL12 mRNA (PMID 29432896)
- [Gasoline results in increased abundance of [Particulate Matter co-treated with the compound]] which results in increased expression of TTLL12 mRNA (PMID 29432896)
- [[Gasoline co-treated with isobutyl alcohol] results in increased abundance of [Particulate Matter co-treated with the compound]] which results in increased expression of TUBB2A mRNA (PMID 29432896)
- [Gasoline results in increased abundance of [Particulate Matter co-treated with the compound]] which results in increased expression of TUBB2B mRNA (PMID 29432896)
- [[Gasoline co-treated with 1-Butanol] results in increased abundance of [Particulate Matter co-treated with the compound]] which results in increased expression of TUBB6 mRNA (PMID 29432896)
- [[Gasoline co-treated with 1-Butanol] results in increased abundance of [Particulate Matter co-treated with the compound]] which results in increased expression of TUFM mRNA (PMID 29432896)
- [[Gasoline co-treated with isobutyl alcohol] results in increased abundance of [Particulate Matter co-treated with the compound]] which results in decreased expression of TWIST1 mRNA (PMID 29432896)
- [[Gasoline co-treated with isobutyl alcohol] results in increased abundance of [Particulate Matter co-treated with the compound]] which results in decreased expression of TXN mRNA (PMID 29432896)
- [[Gasoline co-treated with 1-Butanol] results in increased abundance of [Particulate Matter co-treated with the compound]] which results in decreased expression of TXNIP mRNA (PMID 29432896)
- [[Gasoline co-treated with Ethanol] results in increased abundance of [Particulate Matter co-treated with the compound]] which results in increased expression of TXNIP mRNA (PMID 29432896)
- [[Gasoline co-treated with isobutyl alcohol] results in increased abundance of [Particulate Matter co-treated with the compound]] which results in decreased expression of TXNIP mRNA (PMID 29432896)
- [Gasoline results in increased abundance of [Particulate Matter co-treated with the compound]] which affects the expression of TXNIP mRNA (PMID 29432896)
- [[Gasoline co-treated with 1-Butanol] results in increased abundance of [Particulate Matter co-treated with the compound]] which results in increased expression of TXNRD1 mRNA (PMID 29432896)
- [[Gasoline co-treated with Ethanol] results in increased abundance of [Particulate Matter co-treated with the compound]] which results in increased expression of TXNRD1 mRNA (PMID 29432896)
- [Gasoline results in increased abundance of [Particulate Matter co-treated with the compound]] which results in increased expression of TXNRD1 mRNA (PMID 29432896)
- [[Gasoline co-treated with 1-Butanol] results in increased abundance of [Particulate Matter co-treated with the compound]] which results in increased expression of TYSND1 mRNA (PMID 29432896)
- [[Gasoline co-treated with Ethanol] results in increased abundance of [Particulate Matter co-treated with the compound]] which results in decreased expression of TYW2 mRNA (PMID 29432896)
- [[Gasoline co-treated with 1-Butanol] results in increased abundance of [Particulate Matter co-treated with the compound]] which results in decreased expression of UBAC2 mRNA (PMID 29432896)
- [[Gasoline co-treated with Ethanol] results in increased abundance of [Particulate Matter co-treated with the compound]] which results in increased expression of UBALD1 mRNA (PMID 29432896)
- [[Gasoline co-treated with 1-Butanol] results in increased abundance of [Particulate Matter co-treated with the compound]] which results in increased expression of UBAP1 mRNA (PMID 29432896)
- [[Gasoline co-treated with Ethanol] results in increased abundance of [Particulate Matter co-treated with the compound]] which results in decreased expression of UBE2D3 mRNA (PMID 29432896)
- [[Gasoline co-treated with isobutyl alcohol] results in increased abundance of [Particulate Matter co-treated with the compound]] which results in decreased expression of UBE2J1 mRNA (PMID 29432896)
- [[Gasoline co-treated with isobutyl alcohol] results in increased abundance of [Particulate Matter co-treated with the compound]] which results in decreased expression of UBE2N mRNA (PMID 29432896)
- [[Gasoline co-treated with 1-Butanol] results in increased abundance of [Particulate Matter co-treated with the compound]] which results in decreased expression of UBL4A mRNA (PMID 29432896)
- UGT2A1 protein affects the susceptibility to the compound (PMID 21164388)
- [[Gasoline co-treated with isobutyl alcohol] results in increased abundance of [Particulate Matter co-treated with the compound]] which results in decreased expression of UIMC1 mRNA (PMID 29432896)
- [Gasoline results in increased abundance of [Particulate Matter co-treated with the compound]] which results in increased expression of UNC45A mRNA (PMID 29432896)
- [[Gasoline co-treated with 1-Butanol] results in increased abundance of [Particulate Matter co-treated with the compound]] which results in decreased expression of UPF2 mRNA (PMID 29432896)
- [[Gasoline co-treated with isobutyl alcohol] results in increased abundance of [Particulate Matter co-treated with the compound]] which results in decreased expression of UROS mRNA (PMID 29432896)
- [[Gasoline co-treated with isobutyl alcohol] results in increased abundance of [Particulate Matter co-treated with the compound]] which results in decreased expression of USP13 mRNA (PMID 29432896)
- [[Gasoline co-treated with isobutyl alcohol] results in increased abundance of [Particulate Matter co-treated with the compound]] which results in increased expression of VASN mRNA (PMID 29432896)
- [[Gasoline co-treated with Ethanol] results in increased abundance of [Particulate Matter co-treated with the compound]] which results in increased expression of VASP mRNA (PMID 29432896)
- [[Gasoline co-treated with 1-Butanol] results in increased abundance of [Particulate Matter co-treated with the compound]] which results in decreased expression of VCAN mRNA (PMID 29432896)
- [[Gasoline co-treated with Ethanol] results in increased abundance of [Particulate Matter co-treated with the compound]] which results in increased expression of VGLL4 mRNA (PMID 29432896)
- [[Gasoline co-treated with Ethanol] results in increased abundance of [Particulate Matter co-treated with the compound]] which results in decreased expression of VKORC1L1 mRNA (PMID 29432896)
- [[Gasoline co-treated with 1-Butanol] results in increased abundance of [Particulate Matter co-treated with the compound]] which results in increased expression of VPS25 mRNA (PMID 29432896)
- [[Gasoline co-treated with isobutyl alcohol] results in increased abundance of [Particulate Matter co-treated with the compound]] which results in increased expression of VPS37B mRNA (PMID 29432896)
- [[Gasoline co-treated with 1-Butanol] results in increased abundance of [Particulate Matter co-treated with the compound]] which results in decreased expression of VPS41 mRNA (PMID 29432896)
- [Gasoline results in increased abundance of [Particulate Matter co-treated with the compound]] which results in decreased expression of VPS41 mRNA (PMID 29432896)
- [[Gasoline co-treated with Ethanol] results in increased abundance of [Particulate Matter co-treated with the compound]] which results in increased expression of VPS72 mRNA (PMID 29432896)
- [[Gasoline co-treated with isobutyl alcohol] results in increased abundance of [Particulate Matter co-treated with the compound]] which results in increased expression of VPS72 mRNA (PMID 29432896)
- [Gasoline results in increased abundance of [Particulate Matter co-treated with the compound]] which results in increased expression of VPS72 mRNA (PMID 29432896)
- [[Gasoline co-treated with 1-Butanol] results in increased abundance of [Particulate Matter co-treated with the compound]] which results in increased expression of WARS1 mRNA (PMID 29432896)
- [[Gasoline co-treated with 1-Butanol] results in increased abundance of [Particulate Matter co-treated with the compound]] which results in increased expression of WASF2 mRNA (PMID 29432896)
- [[Gasoline co-treated with Ethanol] results in increased abundance of [Particulate Matter co-treated with the compound]] which results in increased expression of WASF2 mRNA (PMID 29432896)
- [[Gasoline co-treated with isobutyl alcohol] results in increased abundance of [Particulate Matter co-treated with the compound]] which results in increased expression of WASF2 mRNA (PMID 29432896)
- [Gasoline results in increased abundance of [Particulate Matter co-treated with the compound]] which results in increased expression of WASF2 mRNA (PMID 29432896)
- [[Gasoline co-treated with 1-Butanol] results in increased abundance of [Particulate Matter co-treated with the compound]] which results in increased expression of WDR1 mRNA (PMID 29432896)
- [[Gasoline co-treated with Ethanol] results in increased abundance of [Particulate Matter co-treated with the compound]] which results in increased expression of WHR1 mRNA (PMID 29432896)
- [[Gasoline co-treated with 1-Butanol] results in increased abundance of [Particulate Matter co-treated with the compound]] which results in increased expression of WRAP73 mRNA (PMID 29432896)
- [[Gasoline co-treated with Ethanol] results in increased abundance of [Particulate Matter co-treated with the compound]] which results in decreased expression of WSB1 mRNA (PMID 29432896)
- [[Gasoline co-treated with 1-Butanol] results in increased abundance of [Particulate Matter co-treated with the compound]] which results in increased expression of XBP1 mRNA (PMID 29432896)
- [Gasoline results in increased abundance of [Particulate Matter co-treated with the compound]] which results in increased expression of XBP1 mRNA (PMID 29432896)
- [[Gasoline co-treated with isobutyl alcohol] results in increased abundance of [Particulate Matter co-treated with the compound]] which results in decreased expression of XPNPEP1 mRNA (PMID 29432896)
- [Gasoline results in increased abundance of [Particulate Matter co-treated with the compound]] which results in increased expression of XPNPEP3 mRNA (PMID 29432896)
- XRCC1 gene affects the susceptibility to the compound (PMID 15938845)
- XRCC1 gene SNP results in increased susceptibility to the compound (PMID 20957144)
- XRCC1 protein polymorphism affects the susceptibility to the compound (PMID 20395310)
- [Gasoline results in increased abundance of [Particulate Matter co-treated with the compound]] which results in increased expression of XRCC2 mRNA (PMID 29432896)
- [[Gasoline co-treated with Ethanol] results in increased abundance of [Particulate Matter co-treated with the compound]] which results in increased expression of XRCC3 mRNA (PMID 29432896)
- [Gasoline results in increased abundance of [Particulate Matter co-treated with the compound]] which results in increased expression of XRCC3 mRNA (PMID 29432896)
- [[Gasoline co-treated with Ethanol] results in increased abundance of [Particulate Matter co-treated with the compound]] which results in increased expression of XRCC6 mRNA (PMID 29432896)
- [[Gasoline co-treated with Ethanol] results in increased abundance of [Particulate Matter co-treated with the compound]] which results in increased expression of XRCC6P1 mRNA (PMID 29432896)
- [[Gasoline co-treated with 1-Butanol] results in increased abundance of [Particulate Matter co-treated with the compound]] which results in increased expression of YARS1 mRNA (PMID 29432896)
- [Gasoline results in increased abundance of [Particulate Matter co-treated with the compound]] which results in increased expression of YARS1 mRNA (PMID 29432896)
- [Gasoline results in increased abundance of [Particulate Matter co-treated with the compound]] which results in increased expression of YDJC mRNA (PMID 29432896)
- [[Gasoline co-treated with 1-Butanol] results in increased abundance of [Particulate Matter co-treated with the compound]] which results in decreased expression of ZBTB16 mRNA (PMID 29432896)
- [[Gasoline co-treated with Ethanol] results in increased abundance of [Particulate Matter co-treated with the compound]] which results in decreased expression of ZBTB16 mRNA (PMID 29432896)
- [[Gasoline co-treated with Ethanol] results in increased abundance of [Particulate Matter co-treated with the compound]] which results in decreased expression of ZBTB33 mRNA (PMID 29432896)
- [[Gasoline co-treated with Ethanol] results in increased abundance of [Particulate Matter co-treated with the compound]] which results in increased expression of ZBTB48 mRNA (PMID 29432896)
- [[Gasoline co-treated with 1-Butanol] results in increased abundance of [Particulate Matter co-treated with the compound]] which results in decreased expression of ZBTB8OS mRNA (PMID 29432896)
- [[Gasoline co-treated with Ethanol] results in increased abundance of [Particulate Matter co-treated with the compound]] which results in decreased expression of ZC3H4 mRNA (PMID 29432896)
- [[Gasoline co-treated with isobutyl alcohol] results in increased abundance of [Particulate Matter co-treated with the compound]] which results in decreased expression of ZC3H4 mRNA (PMID 29432896)
- [[Gasoline co-treated with 1-Butanol] results in increased abundance of [Particulate Matter co-treated with the compound]] which results in increased expression of ZFAS1 mRNA (PMID 29432896)
- [[Gasoline co-treated with Ethanol] results in increased abundance of [Particulate Matter co-treated with the compound]] which results in decreased expression of ZFP36L2 mRNA (PMID 29432896)
- [Gasoline results in increased abundance of [Particulate Matter co-treated with the compound]] which results in decreased expression of ZFP36L2 mRNA (PMID 29432896)
- [[Gasoline co-treated with 1-Butanol] results in increased abundance of [Particulate Matter co-treated with the compound]] which results in increased expression of ZMAT3 mRNA (PMID 29432896)
- [Gasoline results in increased abundance of [Particulate Matter co-treated with the compound]] which results in increased expression of ZMAT3 mRNA (PMID 29432896)
- [[Gasoline co-treated with isobutyl alcohol] results in increased abundance of [Particulate Matter co-treated with the compound]] which results in increased expression of ZNF185 mRNA (PMID 29432896)
- [Gasoline results in increased abundance of [Particulate Matter co-treated with the compound]] which results in increased expression of ZNF185 mRNA (PMID 29432896)
- [[Gasoline co-treated with 1-Butanol] results in increased abundance of [Particulate Matter co-treated with the compound]] which results in decreased expression of ZNF22 mRNA (PMID 29432896)
- [[Gasoline co-treated with Ethanol] results in increased abundance of [Particulate Matter co-treated with the compound]] which results in decreased expression of ZNF22 mRNA (PMID 29432896)
- [[Gasoline co-treated with 1-Butanol] results in increased abundance of [Particulate Matter co-treated with the compound]] which results in decreased expression of ZNF318 mRNA (PMID 29432896)
- [[Gasoline co-treated with 1-Butanol] results in increased abundance of [Particulate Matter co-treated with the compound]] which results in increased expression of ZNF394 mRNA (PMID 29432896)
- [Gasoline results in increased abundance of [Particulate Matter co-treated with the compound]] which results in increased expression of ZNF394 mRNA (PMID 29432896)
- [Gasoline results in increased abundance of [Particulate Matter co-treated with the compound]] which results in increased expression of ZNF395 mRNA (PMID 29432896)
- [[Gasoline co-treated with 1-Butanol] results in increased abundance of [Particulate Matter co-treated with the compound]] which results in decreased expression of ZNF511 mRNA (PMID 29432896)
- [Gasoline results in increased abundance of [Particulate Matter co-treated with the compound]] which results in increased expression of ZNF549 mRNA (PMID 29432896)
- [[Gasoline co-treated with 1-Butanol] results in increased abundance of [Particulate Matter co-treated with the compound]] which results in increased expression of ZNF598 mRNA (PMID 29432896)
- [Gasoline results in increased abundance of [Particulate Matter co-treated with the compound]] which results in increased expression of ZNF598 mRNA (PMID 29432896)
- [Gasoline results in increased abundance of [Particulate Matter co-treated with the compound]] which results in decreased expression of ZNF669 mRNA (PMID 29432896)
- [[Gasoline co-treated with 1-Butanol] results in increased abundance of [Particulate Matter co-treated with the compound]] which results in decreased expression of ZNF672 mRNA (PMID 29432896)
- [[Gasoline co-treated with Ethanol] results in increased abundance of [Particulate Matter co-treated with the compound]] which results in decreased expression of ZNF672 mRNA (PMID 29432896)
- [Gasoline results in increased abundance of [Particulate Matter co-treated with the compound]] which results in decreased expression of ZNF672 mRNA (PMID 29432896)
- [Gasoline results in increased abundance of [Particulate Matter co-treated with the compound]] which results in increased expression of ZNF69 mRNA (PMID 29432896)
- [[Gasoline co-treated with 1-Butanol] results in increased abundance of [Particulate Matter co-treated with the compound]] which results in decreased expression of ZNF93 mRNA (PMID 29432896)
- [Gasoline results in increased abundance of [Particulate Matter co-treated with the compound]] which results in decreased expression of ZNF93 mRNA (PMID 29432896)
- [[Gasoline co-treated with isobutyl alcohol] results in increased abundance of [Particulate Matter co-treated with the compound]] which results in decreased expression of ZSWIM1 mRNA (PMID 29432896)
- [[Gasoline co-treated with 1-Butanol] results in increased abundance of [Particulate Matter co-treated with the compound]] which results in increased expression of ZYX mRNA (PMID 29432896)
- [[Gasoline co-treated with isobutyl alcohol] results in increased abundance of [Particulate Matter co-treated with the compound]] which results in increased expression of ZYX mRNA (PMID 29432896)
- [Gasoline results in increased abundance of [Particulate Matter co-treated with the compound]] which results in increased expression of ZYX mRNA (PMID 29432896)

Effects on cell and tissue processes:
- the compound results in increased acid phosphatase activity, in Granulosa Cells, Cell Line, Tumor (PMID 28710019)
- the compound affects B cell homeostasis, in Fetal Blood (PMID 20678227)
- the compound results in increased cell death, in Fibroblasts, Cells, Cultured (PMID 1608925)
- the compound results in increased cell population proliferation, in Granulosa Cells, Cell Line, Transformed (PMID 28710019)
- the compound results in increased cell population proliferation, in Granulosa Cells, Cell Line, Tumor (PMID 28710019)
- AR protein affects the reaction [the compound results in increased cellular metabolic process], in Granulosa Cells, Cell Line, Tumor (PMID 30980910)
- NFKB2 protein affects the reaction [the compound results in increased cellular metabolic process], in Granulosa Cells, Cell Line, Tumor (PMID 30980910)
- the compound results in increased cellular metabolic process, in Granulosa Cells, Cell Line, Tumor (PMID 30980910)
- the compound results in increased cellular response to DNA damage stimulus, in Blood (PMID 22198330)
- the compound results in decreased cognition, in Brain (PMID 18941584, 25253062)
- [the compound results in increased abundance of 1-hydroxypyrene] which results in decreased cognition (PMID 26849365)
- the compound affects developmental process involved in reproduction, in Body Regions (PMID 32832841)
- the compound results in increased DNA methylation on cytosine within a CG sequence, in Fetal Blood, Leukocytes (PMID 22562770)
- the compound affects gene expression, in T-Lymphocytes (PMID 25048800)
- the compound affects gene expression, in Blood (PMID 25564368, 28808862)
- the compound results in increased gene expression, in Plasma (PMID 26758679)
- the compound affects hormone metabolic process, in Blood (PMID 17938741)
- [the compound results in increased abundance of 1-hydroxypyrene] which affects host-mediated regulation of oral microbiota composition, in Pharynx (PMID 33972693)
- the compound affects hypomethylation of CpG island, in Blood, Lymphocytes (PMID 23543013)
- the compound results in decreased IgE immunoglobulin complex, circulating, in Blood (PMID 30951957)
- the compound results in increased inflammatory response, in Plasma (PMID 23717615)
- [[Industrial Waste results in increased abundance of the compound] which results in increased interleukin-1 beta production] which results in increased expression of IL1B protein, in Serum (PMID 31352259)
- [[Industrial Waste results in increased abundance of the compound] which results in increased IP-10 production] which results in increased expression of CXCL10 protein, in Serum (PMID 31352259)
- the compound results in increased lipid biosynthetic process, in Body Regions (PMID 32832841)
- [Industrial Waste results in increased abundance of the compound] which affects lymphocyte homeostasis, in Blood, Lymphocytes (PMID 31352259)
- the compound affects lymphocyte homeostasis, in Fetal Blood (PMID 16203253)
- [[[Vehicle Emissions results in increased abundance of Air Pollutants] which results in increased abundance of the compound] which results in increased membrane lipid catabolic process] which results in increased abundance of 8-epi-prostaglandin F2alpha, in Urine (PMID 34417545)
- the compound affects methylation, in T-Lymphocytes (PMID 25048800)
- the compound affects micronucleus organization (PMID 23543013)
- the compound affects miRNA metabolic process, in Plasma (PMID 24633190)
- the compound results in decreased motor behavior, in Musculoskeletal System (PMID 18941584)
- the compound results in increased negative regulation of CD4-positive, CD25-positive, alpha-beta regulatory T cell differentiation, in Blood, T-Lymphocytes, Regulatory (PMID 30951957)
- [Industrial Waste results in increased abundance of the compound] which affects platelet morphogenesis, in Blood, Blood Platelets (PMID 31352259)
- [[Gasoline co-treated with 1-Butanol] results in increased abundance of [Particulate Matter co-treated with the compound]] which results in increased positive regulation of cell death, in Lung, Epithelial Cells, Cell Line (PMID 29432896)
- [[Gasoline co-treated with Ethanol] results in increased abundance of [Particulate Matter co-treated with the compound]] which results in increased positive regulation of cell death, in Lung, Epithelial Cells, Cell Line (PMID 29432896)
- [[Gasoline co-treated with isobutyl alcohol] results in increased abundance of [Particulate Matter co-treated with the compound]] which results in increased positive regulation of cell death, in Lung, Epithelial Cells, Cell Line (PMID 29432896)
- [Gasoline results in increased abundance of [Particulate Matter co-treated with the compound]] which results in increased positive regulation of cell death, in Lung, Epithelial Cells, Cell Line (PMID 29432896)
- the compound results in increased positive regulation of cell death, in Lung, Epithelial Cells, Cell Line (PMID 23900936)
- [[Gasoline co-treated with 1-Butanol] results in increased abundance of [Particulate Matter co-treated with the compound]] which affects positive regulation of cell population proliferation, in Lung, Epithelial Cells, Cell Line (PMID 29432896)
- [[Gasoline co-treated with Ethanol] results in increased abundance of [Particulate Matter co-treated with the compound]] which affects positive regulation of cell population proliferation, in Lung, Epithelial Cells, Cell Line (PMID 29432896)
- [[Gasoline co-treated with isobutyl alcohol] results in increased abundance of [Particulate Matter co-treated with the compound]] which affects positive regulation of cell population proliferation, in Lung, Epithelial Cells, Cell Line (PMID 29432896)
- [Gasoline results in increased abundance of [Particulate Matter co-treated with the compound]] which affects positive regulation of cell population proliferation, in Lung, Epithelial Cells, Cell Line (PMID 29432896)
- the compound results in increased positive regulation of p38MAPK cascade, in Lung, Epithelial Cells, Cell Line (PMID 23900936)
- [Air Pollutants results in increased abundance of the compound] which affects regulation of blood pressure, in Cardiovascular System, Blood (PMID 33603036)
- [Environmental Pollutants results in increased abundance of the compound] which affects regulation of DNA methylation, in Blood (PMID 26671626)
- [Tobacco Smoke Pollution results in increased abundance of the compound] which affects regulation of DNA methylation, in Blood (PMID 26671626)
- [Vehicle Emissions results in increased abundance of the compound] which affects regulation of DNA methylation, in Blood (PMID 26671626)
- the compound affects regulation of immune response, in T-Lymphocytes (PMID 25048800)
- [[the compound results in increased abundance of 1-hydroxypyrene] which affects regulation of purine nucleobase metabolic process] which results in increased abundance of 7-methylguanine, in Urine (PMID 33972693)
- [Air Pollutants results in increased abundance of the compound] which affects regulation of T-helper 17 cell differentiation, in Th17 Cells (PMID 35287715)
- [Air Pollutants results in increased abundance of the compound] which affects regulation of T-helper 1 cell differentiation, in Th1 Cells (PMID 35287715)
- the compound affects regulation of type II interferon production, in Fetal Blood, Leukocytes (PMID 22562770)
- the compound results in decreased respiratory system process, in Lung (PMID 26636906)
- [the compound results in increased abundance of 8-Hydroxy-2'-Deoxyguanosine] which results in decreased respiratory system process, in Lung (PMID 32616062)
- [Air Pollutants results in increased abundance of the compound] which affects T cell homeostasis, in CD4-Positive T-Lymphocytes, CD8-Positive T-Lymphocytes (PMID 33603036)
- the compound affects T cell homeostasis, in Fetal Blood (PMID 20678227)

Compound: Polycyclic Aromatic Hydrocarbons (MeSH D011084)
